Pathway figure: Regulatory mechanism of necroptosis
Paper: Targeting necroptosis as therapeutic potential in chronic myocardial infarction. Chanon Piamsiri, et al. J Biomed Sci. 2021;28:25. PMC8034148, F2
Possible Homo sapiens genes, matched automatically to the figure's text: TRADD, MLKL, CYLD, RIPK1, FADD, RIPK3

Caption: Regulatory mechanism of necroptosis. Under ischemic conditions, TNF-α activated TNFR1 then triggered the assembly of complex I. The activation of caspase-8 would result in cardiomyocyte loss through apoptosis pathway while, the inactivation of caspase-8 in complex Iib induced the phosphorylation of RIPK1 and RIPK3 and formed pro-necrotic complexes or necrosomes. Then, the activated p-RIPK3 would phosphorylate MLKL to p-MLKL which will be translocated from cytoplasm to the plasma membrane and mediate membrane breakdown, leading to necroptotic cell death. Under prolongation of ischemic insult, the impairment of the autophagic machinery leads to accumulation of p62 which causes necroptosis dependent cell death. In addition, the intervention with several cell death modulators could improve cardiomyocyte viability under ischemic conditions. Pan-Caspase inhibitor Z-VAD acts as an effective caspase inhibitor resulting in prevention of apoptosis. Necroptosis is inhibited by Nec-1 which inhibits the activity of RIPK1 while Alliin prevents necroptosis cell death by mitigating necroptosis markers. TNF-α: tumor necrosis factor-α; TNFR1: tumor necrosis factor receptor 1; RIPK1: receptor-interacting serine/threonine-protein kinase 1; RIPK3: receptor-interacting serine/threonine-protein kinase 3; MLKL: mixed lineage kinase domain-like; p-MLKL: phosphorylated-mixed lineage kinase domain-like; Traf2: tumor necrosis factor receptor associated factor 2; cIAP1/2: cellular inhibitors of apoptosis 1 and 2; LUBAC: linear ubiquitin chain assembly complex; CYLD: the tumor-suppressor cylindromatosis; TRADD: TNFR1-associated death domain protein; FADD: fas-associated protein with death domain; Nec-1: necrostatin 1; zVAD: pan-Caspase inhibitor carbobenzoxy-valyl-alanyl-aspartyl-[O-methyl]-fluoromethylketone; LC3-II: lipid modified form of microtubule-associated protein 1A/1B-light chain 3; p62: ubiquitin-binding protein p62
